Ligand: LysoPA(16:0/0:0)
Organism: Homo sapiens

Receptors in cell-cell communication lists:
LPAR1 (Lysophosphatidic acid receptor 1): listed by MetaLinksDB; metabolite binding; score 565
LPAR2 (Lysophosphatidic acid receptor 2): listed by MetaLinksDB; metabolite binding; score 403
LPAR3 (Lysophosphatidic acid receptor 3): listed by MetaLinksDB; metabolite binding; score 324
LPAR5 (Lysophosphatidic acid receptor 5): listed by MetaLinksDB; metabolite binding; score 521
LPAR6 (Lysophosphatidic acid receptor 6): listed by MetaLinksDB; metabolite binding; score 270